Compound: Clobenpropit
KEGG compound C17934

## Properties
Formula: C14H17ClN4S
Exact mass: 308.0862
Mol weight: 308.83

## Pathways
Histamine H2/H3 receptor agonists/antagonists (map07227)

## Cross-references
CAS: 145231-45-4
PubChem: 96024155
ChEBI: 64177
PDB-CCD: VCL[PDBj]
NIKKAJI: J506.353A
